Candidate Homo sapiens genes, from OCR of the figure and alias matching: RET, TEK, SHE, PTEN, OTP, MYC

Caption: Schematic overview of the TEK signaling pathway which was built with CellDesigner 4.4
Paper: Dynamic modeling of folliculogenesis signaling pathways in the presence of miRNAs expression. Abolfazl Bahrami, et al. J Ovarian Res. 2017;10:76. PMC5735818, Fig. 1
Pathway figure: Schematic overview of the TEK signaling pathway which was built with CellDesigner 4.4
